capsule polysaccharide biosynthesis locus of Acinetobacter baumannii 48-1789 (PUL0660)

Experimentally studied polysaccharide utilization locus (dbCAN-PUL).
Substrate: capsule polysaccharide
Direction: biosynthesis
Organism: Acinetobacter baumannii 48-1789
Genome: MK399430.1, 3280-27577
Loci: 
Evidence: NMR, Smith degradation
PMID: 34073255
Paper: Acinetobacter baumannii K106 and K112: Two Structurally and Genetically Related 6-Deoxy-l-talose-Containing Capsular Polysaccharides. 34073255, Int J Mol Sci. 2021 May 26;22(11):5641. doi: 10.3390/ijms22115641.

Whole genome sequences of two Acinetobacter baumannii clinical isolates, 48-1789 and MAR24, revealed that they carry the KL106 and KL112 capsular polysaccharide (CPS) biosynthesis gene clusters, respectively, at the chromosomal K locus. The KL106 and KL112 gene clusters are related to the previously described KL11 and KL83 gene clusters, sharing genes for the synthesis of l-rhamnose (l-Rhap) and 6-deoxy-l-talose (l-6dTalp). CPS material isolated from 48-1789 and MAR24 was studied by sugar analysis and Smith degradation along with one- and two-dimensional 1H and 13C NMR spectroscopy. The structures of K106 and K112 oligosaccharide repeats (K units) l-6dTalp-(1-->3)-D-GlcpNAc tetrasaccharide fragment share the responsible genes in the respective gene clusters. The K106 and K83 CPSs also have the same linkage between K units. The KL112 cluster includes an additional glycosyltransferase gene, Gtr183, and the K112 unit includes alpha l-Rhap side chain that is not found in the K106 structure. K112 further differs in the linkage between K units formed by the Wzy polymerase, and a different wzy gene is found in KL112. However, though both KL106 and KL112 share the atr8 acetyltransferase gene with KL83, only K83 is acetylated.

Genes in order:

wzc, 1-2196 (-): transporter, TC 8.A.3.3.3
wzb, 2218-2646 (-)
wza, 2648-3748 (-): transporter, TC 1.B.18.3.1
gna, 3953-5230 (+)
rmlB, 5253-6329 (+)
rmlD, 6345-7250 (+)
rmlA, 7250-8143 (+)
rmlC, 8201-8764 (+)
wzx, 8764-10290 (+)
wzy, 10367-11401 (+)
gtr27, 11388-12491 (+): CAZyme, GT4 +  GT4
gtr60, 12470-13270 (+): CAZyme, GT2 +  GT2
atr8, 13267-13863 (+)
tle, 13856-14992 (+)
gtr29, 14993-16033 (+)
itrA3, 16326-16940 (+): transporter, TC 9.B.18.1.2
galU, 16964-17839 (+)
ugd, 17955-19217 (+)
gpi, 19214-20884 (+)
pgt1, 21059-22900 (+)
pgm, 22928-24298 (-)